Pathway figure: Heatshock protein vaccines against Glioblastoma: From bench to bedside
Paper: Heatshock protein vaccines against Glioblastoma: From bench to bedside. Leonel Ampie, et al. J Neurooncol. ;123(3):441-448. PMC4520407, F1
Possible Homo sapiens genes, matched automatically to the figure's text: CD8A, CD8B, CD4, LRP1, TRBV20OR9-2, TRA, TRB, TRD, TRG, HSP90B2P, NFKB1, CXCL10, CXCL11, CXCL12, CXCL13, CXCL14, CXCL9, PF4, CXCL1, CXCL2, CXCL3, CXCL5, CXCL6, CXCL8, PPBP

Caption: The proposed mechanism by which the HSP-peptide complex interacts with APC’s consists of cell surface receptor interaction. Primarily, CD91 has been shown to endocytose the complex and via either proteasome dependent or independent pathways lead to the presentation via MHC-class I receptor. In addition, a portion of the internalized complex enters an acidic compartment which leads to its loading onto MHC-class II receptors. Additional cell surface receptors, such as TLR2/TLR4, and others that have not been elucidated are also involved in eliciting a downstream effect which leads to the activation of the NF-κB pathway. Upon activation, proinflammatory cytokines and chemokines are generated and secreted in order to further augment a proinflammatory response.
